# mel-26 (Protein maternal effect lethal 26;Protein roadkill)

Organism: Caenorhabditis elegans
Source: UbiBrowser, known E3 ligase substrates

E3 family: Other

Substrates (2):
- figl-1 (AAA domain-containing protein;Fidgetin-like protein 1;Spastin/Vps4 C-terminal domain-containing protein): PMID 22199232
- mei-1 (Meiotic spindle formation protein mei-1): PMID 22199232
